Organism: Homo sapiens
Source: CORUM
Cell line: MCF-7 cells
Purification: coimmunoprecipitation
Reference: PMID 12637547

Subunits (3):
- SMARCB1 (SWI/SNF related BAF chromatin remodeling complex subunit B1): SWI/SNF-related matrix-associated actin-dependent regulator of chromatin subfamily B member 1
- SMARCA4 (SWI/SNF related BAF chromatin remodeling complex subunit ATPase 4): Transcription activator BRG1
- ETS2 (ETS proto-oncogene 2, transcription factor): Protein C-ets-2

Complex: ETS2-SMARCA4-INI1 complex
Brg-1 and Ini1 could be detected in complex with ets-2 after tetracycline removal, but not in cells maintained in tetracycline.
Functions: nucleus; negative regulation of DNA-templated transcription
